Alanine, aspartate and glutamate metabolism in Geobacillus icigianus
Subsystem of Kulyashov2020 - Genome-Scale Metabolic Model for Geobacillus icigianus (BioModels BIOMD0000001091), a genome-scale metabolic model of Geobacillus icigianus. It holds 23 reactions and 43 genes.
The model assigns no subsystems; reactions are grouped by the KEGG pathway of their KEGG reaction, so a group may be only a fragment of its pathway.

1. N-Acetyl-L-aspartate amidohydrolase (R00488), EC 3.5.1.15
   N-Acetyl-L-aspartate + H2O <=> Acetate + L-Aspartate  (cytosol)
   Genes: EP10_11070

2. L-Aspartic acid:oxygen oxidoreductase (deaminating) (ASPO7), EC 1.4.3.2, 1.4.3.16
   L-Aspartate + H2O + O2 => H2O2 + NH3 + Oxaloacetate  (cytosol)
   Genes: KFX33243.1 and EP10_09295

3. D-Aspartate:oxygen oxidoreductase (deaminating) (R00359), EC 1.4.3.1, 1.4.3.15
   D-Aspartate + H2O + O2 <=> H2O2 + NH3 + Oxaloacetate  (cytosol)
   Genes: KFX35342.1

4. L-Aspartate:2-oxoglutarate aminotransferase (ASPTAm), EC 2.6.1.1
   2-Oxoglutarate + L-Aspartate <=> L-Glutamate + Oxaloacetate  (cytosol)
   Genes: KFX34161.1 and EP10_07505

5. L-glutamine:D-fructose-6-phosphate isomerase (deaminating) (GF6PTA), EC 2.6.1.16
   D-fructose-6-phosphate + L-Glutamine <=> D-Glucosamine phosphate + L-Glutamate  (cytosol)
   Genes: EP10_17805

6. (S)-1-pyrroline-5-carboxylate:NAD+ oxidoreductase (P5CD), EC 1.5.1.12
   1-Pyrroline-5-carboxylate + 2 H2O + NAD <=> L-Glutamate + H+ + NADH  (cytosol)
   Genes: EP10_18685

7. L-glutamate:NAD+ oxidoreductase (deaminating) (GDH2), EC 1.4.1.3, 1.4.1.2, 1.4.1.4
   L-Glutamate + H2O + NAD <=> 2-Oxoglutarate + H+ + NADH + NH3  (cytosol)
   Genes: EP10_12170 and EP10_02065

8. 4-aminobutanoate:2-oxoglutarate aminotransferase (ABTAr), EC 2.6.1.19
   GABA + 2-Oxoglutarate <=> L-Glutamate + 4-Oxobutanoate  (cytosol)
   Genes: EP10_06085

9. L-Glutamate:ammonia ligase (ADP-forming) (GLNS), EC 6.3.1.2
   ATP + L-Glutamate + NH3 => ADP + L-Glutamine + H+ + Phosphate  (cytosol)
   Genes: (KFX31223.1 and KFX31412.1) or (EP10_15795 and EP10_17525)

10. 5-phosphoribosylamine:diphosphate phospho-alpha-D-ribosyltransferase (glutamate-amidating) (GLUPRT), EC 2.4.2.14
   L-Glutamine + H2O + PRPP => L-Glutamate + H+ + PPi + 5-Phosphoribosylamine  (cytosol)
   Genes: (EP10_03095 and KFX35719.1) or (EP10_12355 and KFX32676.1)

11. L-Glutamate:NADP+ oxidoreductase (deaminating) (GLUDy), EC 1.4.1.3, 1.4.1.4
   L-Glutamate + H2O + NADP <=> 2-Oxoglutarate + H+ + NADPH + NH3  (cytosol)
   Genes: EP10_02065

12. L-Glutamate:NADP+ oxidoreductase (transaminating) (GLUSy), EC 1.4.1.13
   2 L-Glutamate + NADP <=> 2-Oxoglutarate + L-Glutamine + H+ + NADPH  (cytosol)
   Genes: EP10_15910 and EP10_15915

13. hydrogen-carbonate:L-glutamine amido-ligase (ADP-forming, carbamate-phosphorylating) (CBPS), EC 6.3.5.5
   2 ATP + L-Glutamine + H2O + H2CO3 => 2 ADP + Carbamoylphosphate + L-Glutamate + 2 H+ + Phosphate  (cytosol)
   Genes: EP10_14810 and EP10_03435 and EP10_03440 and EP10_14815

14. Carbon-dioxide:ammonia ligase (ADP-forming,carbamate-phosphorylating) (R00149), EC 6.3.4.16
   2 ATP + CO2 + H2O + NH3 <=> 2 ADP + Carbamoylphosphate + 3 H+ + Phosphate  (cytosol)
   Genes: EP10_13800

15. carbamoyl-phosphate:L-aspartate carbamoyltransferase (ASPCTn), EC 2.1.3.2
   L-Aspartate + Carbamoylphosphate => N-Carbamoyl-L-aspartate + H+ + Phosphate  (cytosol)
   Genes: EP10_14800

16. L-glutamate 1-carboxy-lyase (4-aminobutanoate-forming) (GLUDC), EC 4.1.1.15
   L-Glutamate + H+ => GABA + CO2  (cytosol)
   Genes: EP10_14330 and KFX31625.1 and KFX36496.1

17. L-aspartate:L-glutamine amido-ligase (AMP-forming) (ASN2), EC 6.3.5.4
   L-Aspartate + ATP + L-Glutamine + H2O => AMP + L-Asparagine + L-Glutamate + 2 H+ + PPi  (cytosol)

18. L-Asparagine amidohydrolase (ASP1), EC 3.5.1.38, 3.5.1.1
   L-Asparagine + H2O => L-Aspartate + NH3  (cytosol)
   Genes: EP10_12180

19. IMP:L-aspartate ligase (GDP-forming) (ADE12), EC 6.3.4.4
   L-Aspartate + GTP + IMP => Adenylosuccinate + GDP + 2 H+ + Phosphate  (cytosol)
   Genes: KFX36606.1 and EP10_01025

20. N6-(1,2-dicarboxyethyl)AMP AMP-lyase (fumarate-forming) (ADE13_2), EC 4.3.2.2
   Adenylosuccinate <=> AMP + Fumarate  (cytosol)
   Genes: (KFX35724.1 and EP10_03120) or (KFX35724.1 and EP10_03120)

21. 2-(Nomega-L-arginino)succinate arginine-lyase (fumarate-forming) (R01086), EC 4.3.2.1
   L-Argininosuccinate <=> L-Arginine + Fumarate  (cytosol)
   Genes: KFX34239.1 and EP10_07380

22. L-Citrulline:L-aspartate ligase (AMP-forming) (R01954), EC 6.3.4.5
   L-Aspartate + ATP + Citrulline <=> AMP + L-Argininosuccinate + 2 H+ + PPi  (cytosol)
   Genes: EP10_07385 and KFX34240.1

23. L-Alanine:NAD+ oxidoreductase (deaminating) (R00396), EC 1.4.1.1
   L-Alanine + H2O + NAD <=> H+ + NADH + NH3 + Pyruvate  (cytosol)
   Genes: KFX34236.1 and EP10_09210 and KFX33417.1 and EP10_07360